I-kappa-B kinase (IKK) complex

Organism: Homo sapiens

Regulation:
I-kappa-B kinase (IKK) complex activates (+) I(kappa)B(alpha)-NF(kappa)Bp50-NF(kappa)Bp65 complex
Mitogen-activated protein kinase 14 activates (+) I-kappa-B kinase (IKK) complex
I-kappa-B kinase (IKK) complex activates (+) Nuclear factor NF-kappa-B p105 subunit
I-kappa-B kinase (IKK) complex activates (+) NFKB
Mitogen-activated protein kinase kinase kinase 1 activates (+) I-kappa-B kinase (IKK) complex
I-kappa-B kinase (IKK) complex activates (+) NFKBIA, NFKB1, RELA complex
Mitogen-activated protein kinase kinase kinase 1 without Magnesium activates (+) I-kappa-B kinase (IKK) complex
Mitogen-activated protein kinase kinase kinase 14 activates (+) I-kappa-B kinase (IKK) complex
I-kappa-B kinase (IKK) complex activates (+) NFKB1,NFKBIA,RELA,Ub Complex with Phosphate
I-kappa-B kinase (IKK) complex activates (+) NFKB1,NFKBIA,RELA Complex with Phosphate

Subunits:
Inhibitor of nuclear factor kappa-B kinase subunit alpha (CHUK, UniProt O15111), EC 2.7.11.10. Acts as part of the IKK complex in the conventional pathway of NF-kappa-B activation and phosphorylates inhibitors of NF-kappa-B thus leading to the dissociation of the inhibitor/NF- kappa-B complex and ultimately the degradation of the inhibitor. As part of the non-canonical pathway of NF-kappa-B activation, the MAP3K14-activated CHUK/IKKA homodimer phosphorylates NFKB2/p100 associated with RelB, inducing its proteolytic processing to NFKB2/p52 and the formation of NF-kappa-B RelB-p52 complexes. Also phosphorylates NCOA3. Phosphorylates 'Ser-10' of histone H3 at NF- kappa-B-regulated promoters during inflammatory responses triggered by cytokines
Inhibitor of nuclear factor kappa-B kinase subunit beta (IKBKB, UniProt O14920), EC 2.7.11.10. Acts as part of the IKK complex in the conventional pathway of NF-kappa-B activation and phosphorylates inhibitors of NF-kappa-B thus leading to the dissociation of the inhibitor/NF- kappa-B complex and ultimately the degradation of the inhibitor. Also phosphorylates NCOA3
NF-kappa-B essential modulator (IKBKG, UniProt Q9Y6K9). Regulatory subunit of the IKK core complex which phosphorylates inhibitors of NF-kappa-B thus leading to the dissociation of the inhibitor/NF-kappa-B complex and ultimately the degradation of the inhibitor. Its binding to scaffolding polyubiquitin seems to play a role in IKK activation by multiple signaling receptor pathways. However, the specific type of polyubiquitin recognized upon cell stimulation (either 'Lys-63'-linked or linear polyubiquitin) and its functional importance is reported conflictingly. Also considered to be a mediator for TAX activation of NF-kappa-B. Could be implicated in NF-kappa-B-mediated protection from cytokine toxicity. Essential for viral activation of IRF3. Involved in TLR3- and IFIH1-mediated antiviral innate response; this function requires 'Lys-27'-linked polyubiquitination.